L-homocysteine biosynthesis in Synechococcus sp. (strain CC9902)

Class: Amino-acid biosynthesis

Sub-pathway: L-homocysteine from S-adenosyl-L-homocysteine
Step 1 of 1: Adenosylhomocysteinase, gene ahcY (Syncc9902_0146), UniProt Q3B0K7, EC 3.13.2.1
  S-adenosyl-L-homocysteine + H2O = L-homocysteine + adenosine [RHEA:21708]
  Cofactors: NAD(+)
  Location: Cytoplasm
  Function: May play a key role in the regulation of the intracellular concentration of adenosylhomocysteine.
  Evidence for the pathway: by sequence model
